Organism: Homo sapiens
Source: UniProt family, family

Members (4):
WDR45, WDR45B, WIPI1, WIPI2

Category: WD repeat PROPPIN